# linoleate,ferrocytochrome-b5:oxygen oxidoreductase (12,13-dehydrogenating)
KEGG reaction R05740

## Equation
Linoleate + 2 Ferrocytochrome b5 + Oxygen + 2 H+ <=> Crepenynate + 2 Ferricytochrome b5 + 2 H2O

## Compounds
  H2O (C00001, H2O)
  Oxygen (C00007, O2)
  H+ (C00080, H)
  Ferricytochrome b5 (C00996)
  Ferrocytochrome b5 (C00999)
  Linoleate (C01595, C18H32O2)
  Crepenynate (C07289, C18H30O2)

## Substrate-product pairs
  Linoleate / Crepenynate (RC01462)

## Pathways
  Linoleic acid metabolism (map00591)

## Enzymes
  1.14.99.34 monoprenyl isoflavone epoxidase (EC 1.14.19.39)

## Orthologs
  acyl-lipid delta12-acetylenase (K08262)

## Cross-references
  RHEA: 23459
